# EF-hand calcium-binding domain-containing protein 6
KEGG ortholog K23851
Symbol: EFCAB6

## Genes in model organisms
Homo sapiens (human): EFCAB6
